# (Gal)4 (GlcNAc)3
KEGG glycan G01904

[Properties]
  Mass: 1276.2
  Composition: (Gal)4 (GlcNAc)3

[Classification]
  Glycan epitopes [br08111.html]

[Cross-references]
  CCSD
  :
  1017
  1312
  7840
  11965
  50827
  GlyTouCan:
  G68383EE
  JCGGDB:
  JCGG-STR009056
